ZNF394: innate immunity interactions
Curated in InnateDB. Organism: Homo sapiens.

ZNF397 interacts with ZNF394 (physical association). anti tag coimmunoprecipitation, epithelial cell, embryonic kidney cell line, PMID 26186194
ZNF434 interacts with ZNF394 (physical association). anti tag coimmunoprecipitation, epithelial cell, embryonic kidney cell line, PMID 26186194
ZSCAN20 interacts with ZNF394 (physical association). anti tag coimmunoprecipitation, epithelial cell, embryonic kidney cell line, PMID 26186194